Organism: Bacillus cereus (strain B4264)

Member: S-adenosylmethionine:tRNA ribosyltransferase-isomerase, gene queA (BCB4264_A4537), UniProt B7HE52, EC 2.4.99.17
  7-aminomethyl-7-carbaguanosine(34) in tRNA + S-adenosyl-L-methionine = epoxyqueuosine(34) in tRNA + adenine + L-methionine + 2 H(+) [RHEA:32155]
  Location: Cytoplasm
  Evidence for the pathway: by sequence model
Member: NADPH-dependent 7-cyano-7-deazaguanine reductase, gene queF (BCB4264_A1397), UniProt B7HH99, EC 1.7.1.13
  7-aminomethyl-7-carbaguanine + 2 NADP(+) = 7-cyano-7-carbaguanine + 2 NADPH + 3 H(+) [RHEA:13409]
  Location: Cytoplasm
  Evidence for the pathway: by sequence model
Member: Queuine tRNA-ribosyltransferase, gene tgt (BCB4264_A4536), UniProt B7HE51, EC 2.4.2.29
  7-aminomethyl-7-carbaguanine + guanosine(34) in tRNA = 7-aminomethyl-7-carbaguanosine(34) in tRNA + guanine [RHEA:24104]
  Cofactors: Zn(2+)
  Evidence for the pathway: by sequence model

Pathway: tRNA-queuosine biosynthesis (trna modification) in Bacillus cereus (strain B4264).
